EC 1.8.3.7: formylglycine-generating enzyme

Other names: Calpha-formylglycine-generating enzyme 1; sulfatase-modifying factor 1
Class: Oxidoreductases (EC 1.-.-.-) > Acting on a sulfur group of donors (EC 1.8.-.-) > With oxygen as acceptor (EC 1.8.3.-)
Reaction catalysed:
- L-cysteinyl-[sulfatase] + 2 a thiol + O2 = an organic disulfide + 3-oxo-L-alanyl-[sulfatase] + hydrogen sulfide + H2O + H(+)
Rhea reactions: L-cysteinyl-[sulfatase] + 2 a thiol + O2 = an organic disulfide + 3-oxo-L-alanyl-[sulfatase] + hydrogen sulfide + H2O + H(+) (RHEA:51152)
Comments:
- The enzyme, which is found in both prokaryotes and eukaryotes, catalyzes a modification of a conserved L-cysteine residue in the active site of sulfatases, generating a unique 3-oxo-L-alanine residue that is essential for sulfatase activity.
- The exact nature of the thiol involved is still not clear -dithiothreitol and cysteamine are the most efficiently used thiols in vitro.
- Glutathione alo acts in vitro, but it is not known whether it is used in vivo.
Cofactors recorded on its proteins: Cu(2+) (4), Cu cation (1), Cu(+) (1)
Pathways recorded on its proteins:
- Protein modification; sulfatase oxidation (6)

Swiss-Prot proteins (6 in 6 organisms):
- Bos taurus (Bovine): SUMF1 (Q0P5L5)
- Homo sapiens (Human): SUMF1 (Q8NBK3)
- Mus musculus (Mouse): Sumf1 (Q8R0F3)
- Mycobacterium tuberculosis (strain ATCC 25618 / H37Rv): Rv0712 (I6Y8I5)
- Streptomyces coelicolor (strain ATCC BAA-471 / A3(2) / M145): SCO7548 (Q9F3C7)
- Thermomonospora curvata (strain ATCC 19995 / DSM 43183 / JCM 3096 / KCTC 9072 / NBRC 15933 / NCIMB 10081 / Henssen B9): Tcur_4811 (D1A7C3)
